8 reactions in ModelSEED biochemistry, ordered through shared intermediates.

1. S-Adenosyl-L-methionine + 4-methyldotriacontane-3,9,11-triol <=> S-Adenosyl-homocysteine + H+ + 3-methoxy-4-methyldotriacontane-9,11-diol
  unnamed reaction, rxn45476
2. NADP + 4-methyldotriacontane-3,9,11-triol <=> NADPH + H+ + 9,11-dihydroxy-4-methyldotriacontan-3-one
  unnamed reaction, rxn46609; dG'0 6.4 +/- 0.3 kcal/mol (eQuilibrator)
3. ATP + H+ + Docosanoate <=> PPi + (behenoyl)adenylate
  unnamed reaction, rxn47753
4. ACP + (behenoyl)adenylate <=> AMP + H+ + Behenoyl-ACPs
  unnamed reaction, rxn40520
5. 5 NADPH + 10 H+ + 3 Malonyl-CoA + Behenoyl-ACPs <=> 2 H2O + 5 NADP + 5 CoA + 5 CO2 + C34-carboxyphthiodiolenone-PpsAE
  unnamed reaction, rxn48082
6. H2O + C34-carboxyphthiodiolenone-PpsAE <=> H+ + ACP + (4E,9R,11R)-9,11-dihydroxy-2,4-dimethyl-3-oxodotriacont-4-enoate
  unnamed reaction, rxn42232; EC 3.1.2.M1
7. H+ + (4E,9R,11R)-9,11-dihydroxy-2,4-dimethyl-3-oxodotriacont-4-enoate => CO2 + (4E)-9,11-dihydroxy-4-methyldotriacont-4-en-3-one
  unnamed reaction, rxn48022
8. NADPH + H+ + (4E)-9,11-dihydroxy-4-methyldotriacont-4-en-3-one => NADP + 9,11-dihydroxy-4-methyldotriacontan-3-one
  unnamed reaction, rxn48184; dG'0 -14.7 +/- 0.5 kcal/mol (eQuilibrator)

Name of this MetaCyc pathway: phthiocerol biosynthesis
Classes: Fatty Acid and Lipid Biosynthesis